Pathway figure: Human SHH-PTCH-GLI pathway (left) and its links to human diseases (right)
Paper: The Sonic Hedgehog–Patched–Gli Pathway in Human Development and Disease. Elisabeth H. Villavicencio, et al. Am J Hum Genet. 2000 Nov;67(5):1047-1054. PMC1288546, F1
Candidate Homo sapiens genes, from OCR of the figure and alias matching: GLI1, GLI2, GLI3

Caption: Human SHH-PTCH-GLI pathway (left) and its links to human diseases (right). The association of the human disease with malfunction of a given element in the pathway is indicated by the matching colors of the boxes. The placement of the elements of the pathway, as well as their role as a repressor (bars) or as an activator (arrows), has been demonstrated in humans. The exceptions are that interaction between human GLI3 and CBP was demonstrated using mouse CBP (Dai et al. ), human GLI genes were tested in frog and mouse cells (Ruiz i Altaba ; Dai et al. ), and mouse gli2 protein function is shown for completeness, although human GLI2 has not been fully characterized (Tanimura et al. ; Sasaki et al. ).
